cyanopindolol
organism not stated, Comparative Toxicogenomics Database, MeSH C047975

Cyanopindolol results in decreased activity of protein:
- HTR1B (PMID 2533336)
